Organism: Homo sapiens

Components:
1. SYNCRIP (Heterogeneous nuclear ribonucleoprotein Q, UniProt O60506)
2. CSDE1 (Cold shock domain-containing protein E1, UniProt O75534)
3. PABPC1 (Polyadenylate-binding protein 1, UniProt P11940)
4. HNRNPD (Heterogeneous nuclear ribonucleoprotein D0, UniProt Q14103)
5. PAIP1 (Polyadenylate-binding protein-interacting protein 1, UniProt Q9H074)

Evidence: physical interaction evidence used in manual assertion (ECO:0000353); intact:EBI-13949061
References: PMID 11051545

Complex: mCRD-poly(A)-bridging complex
Complex Portal accession: CPX-1076
Also called: major coding region determinant of instability-mediated mRNA stability complex; major coding-region instability determinant - poly(A) tail-bridging complex; major coding-region determinant of instability - poly(A) tail-bridging complex; mCRD-mediated mRNA stability complex; major coding region instability determinant-mediated mRNA stability complex

mRNA-bridging complex that forms between the 3-prime poly(A) tail and the major coding-region determinant of instability (mCRD) domain. Protects mRNA containing an mCRD domain prior to translation by stabilizing the poly(A) tail/PABP complex, thus blocking poly(A) nuclease access to the poly(A) tail. During translation, ribosomal movement up to or across the mCRD displaces or reorganizes the bridging complex, thereby allowing formation of metastable structures which expose the poly(A) tail to nuclease attack. The complex is disrupted by competitive binding of PAIP2 (Q9BPZ3) to PABPC1, thus displacing PAIP1 from PABPC1 and PABPC1 from the poly(A) tail leading to premature deadenylation and mRNA decay.

Properties: HNRNPD binds with high affinity to RNA molecules that contain AU-rich elements (AREs) found within the 3'-UTR. PABPC1 binds the poly(A) tail of mRNA. SYNCRIP (NSAP-1) interacts preferentially with poly(A) and poly(U) RNA sequences.

Gene Ontology: mCRD-mediated mRNA stability complex (GO:0106002); poly(A) binding (GO:0008143); negative regulation of nuclear-transcribed mRNA catabolic process, deadenylation-dependent decay (GO:1900152); positive regulation of cytoplasmic translation (GO:2000767); cytosol (GO:0005829); sequence-specific mRNA binding (GO:1990825); CRD-mediated mRNA stabilization (GO:0070934)